Organism: Xanthomonas oryzae pv. oryzae (strain PXO99A)

Sub-pathway: AMP from IMP
Step 1 of 2: Adenylosuccinate synthetase, gene purA (PXO_02633), UniProt B2SNJ3, EC 6.3.4.4
  IMP + L-aspartate + GTP = N(6)-(1,2-dicarboxyethyl)-AMP + GDP + phosphate + 2 H(+) [RHEA:15753]
  Cofactors: Mg(2+)
  Location: Cytoplasm
  Function: Plays an important role in the de novo pathway of purine nucleotide biosynthesis. Catalyzes the first committed step in the biosynthesis of AMP from IMP.
  Evidence for the pathway: by sequence model

Pathway: AMP biosynthesis via de novo pathway (purine metabolism) in Xanthomonas oryzae pv. oryzae (strain PXO99A).
